Hippo signaling core components, WWC3 variant (Human).
Organism: Homo sapiens
Type: Gene Ontology causal activity model

Activities:
1. signaling adaptor activity, enabled by WWC3 [direct assay: PMID 35429439]
   input: SAV1 [PMID 35429439]; LATS1 [PMID 35429439]; LATS2 [PMID 35429439]
   occurs in: cytoplasm [PMID 35429439]
   part of: hippo signaling [PMID 35429439]
   provides input for step 4 (STK3 protein serine/threonine kinase activity) [direct assay: PMID 35429439]; step 3 (STK4 protein serine/threonine kinase activity) [direct assay: PMID 35429439]
2. protein serine/threonine kinase activator activity, enabled by SAV1 [direct assay: PMID 35429439]
   input: STK3 [PMID 35429439]; STK4 [PMID 35429439]
   occurs in: cytoplasm [PMID 35429439]
   part of: hippo signaling [PMID 35429439]
   directly positively regulates (+) step 4 (STK3 protein serine/threonine kinase activity) [direct assay: PMID 35429439]; step 3 (STK4 protein serine/threonine kinase activity) [direct assay: PMID 35429439]
3. protein serine/threonine kinase activity, enabled by STK4 [direct assay: PMID 35429439]
   input: LATS1 [PMID 35429439]; LATS2 [PMID 35429439]
   occurs in: cytoplasm [PMID 35429439]
   part of: hippo signaling [PMID 35429439]
   directly positively regulates (+) step 8 (LATS1 protein serine/threonine kinase activity) [direct assay: PMID 35429439]; step 7 (LATS2 protein serine/threonine kinase activity) [direct assay: PMID 35429439]; step 6 (MOB1B protein serine/threonine kinase activator activity) [direct assay: PMID 35429439]; step 5 (MOB1A protein serine/threonine kinase activator activity) [direct assay: PMID 35429439]
4. protein serine/threonine kinase activity, enabled by STK3 [direct assay: PMID 15688006]
   input: LATS1 [PMID 15688006]; LATS2 [PMID 35429439]
   occurs in: cytoplasm [PMID 35429439]
   part of: hippo signaling [PMID 15688006]
   directly positively regulates (+) step 8 (LATS1 protein serine/threonine kinase activity) [direct assay: PMID 15688006]; step 7 (LATS2 protein serine/threonine kinase activity) [direct assay: PMID 15688006]; step 6 (MOB1B protein serine/threonine kinase activator activity) [direct assay: PMID 15688006]; step 5 (MOB1A protein serine/threonine kinase activator activity) [direct assay: PMID 15688006]
5. protein serine/threonine kinase activator activity, enabled by MOB1A [direct assay: PMID 18328708]
   input: LATS1 [PMID 18328708]; LATS2 [PMID 18328708]
   occurs in: cytoplasm [PMID 18328708]
   part of: hippo signaling [PMID 18328708]
   directly positively regulates (+) step 8 (LATS1 protein serine/threonine kinase activity) [direct assay: PMID 18328708]; step 7 (LATS2 protein serine/threonine kinase activity) [direct assay: PMID 18328708]
6. protein serine/threonine kinase activator activity, enabled by MOB1B [direct assay: PMID 18328708]
   input: LATS1 [PMID 18328708]; LATS2 [PMID 18328708]
   occurs in: cytoplasm [PMID 18328708]
   part of: hippo signaling [PMID 18328708]
   directly positively regulates (+) step 8 (LATS1 protein serine/threonine kinase activity) [direct assay: PMID 18328708]; step 7 (LATS2 protein serine/threonine kinase activity) [direct assay: PMID 18328708]
7. protein serine/threonine kinase activity, enabled by LATS2 [direct assay: PMID 35429439]
   input: WWTR1 [PMID 35429439]; YAP1 [PMID 35429439]
   occurs in: cytoplasm [PMID 35429439]
   part of: hippo signaling [PMID 35429439]
   directly negatively regulates (-) step 10 (YAP1 transcription coregulator activity) [direct assay: PMID 35429439]; step 9 (WWTR1 transcription coregulator activity) [direct assay: PMID 35429439]
8. protein serine/threonine kinase activity, enabled by LATS1 [direct assay: PMID 35429439]
   input: YAP1 [PMID 35429439]; WWTR1 [PMID 35429439]
   occurs in: cytoplasm [PMID 35429439]
   part of: hippo signaling [PMID 35429439]
   directly negatively regulates (-) step 10 (YAP1 transcription coregulator activity) [direct assay: PMID 35429439]; step 9 (WWTR1 transcription coregulator activity) [direct assay: PMID 35429439]
9. transcription coregulator activity, enabled by WWTR1 [direct assay: PMID 19010321]
   occurs in: nucleus [PMID 19010321]
   part of: hippo signaling [PMID 35429439]
10. transcription coregulator activity, enabled by YAP1 [direct assay: PMID 18158288]
   input: TEAD1 [PMID 18579750]; TEAD2 [PMID 18579750]; TEAD3 [PMID 18579750]; TEAD4 [PMID 18579750]
   occurs in: nucleus [PMID 35429439]
   part of: hippo signaling [PMID 35429439]

Gene products: LATS1, LATS2, MOB1A, MOB1B, SAV1, STK3, STK4, TEAD1, TEAD2, TEAD3, TEAD4, WWC3, WWTR1, YAP1